MNXR161961: Phospholipid: diacylglycerol acyltransferase (16:0/20:5(5Z,8Z,11Z,14Z,17Z)/18:2(9Z,12Z))

Reaction: 1,2-Diacyl-sn-glycerol(16:0/20:5(5Z,8Z,11Z,14Z,17Z)) + Phosphatidylethanolamine(20:5(5Z,8Z,11Z,14Z,17Z)/18:2(9Z,12Z)) = 1-20:5(5Z,8Z,11Z,14Z,17Z)-2-lysophosphatidylethanolamine + Triacylglycerol (16:0/20:5(5Z,8Z,11Z,14Z,17Z)/18:2(9Z,12Z))
Not balanced or not checked.

The same reaction in each source database:
- BiGG PLDAGAT_PALM_EPA_LNA_PE_15_c (Phospholipid: diacylglycerol acyltransferase (16:0/20:5(5Z,8Z,11Z,14Z,17Z)/18:2(9Z,12Z))): 1-20:5(5Z,8Z,11Z,14Z,17Z)-2-lysophosphatidylethanolamine + Triacylglycerol (16:0/20:5(5Z,8Z,11Z,14Z,17Z)/18:2(9Z,12Z)) = 1,2-Diacyl-sn-glycerol(16:0/20:5(5Z,8Z,11Z,14Z,17Z)) + Phosphatidylethanolamine(20:5(5Z,8Z,11Z,14Z,17Z)/18:2(9Z,12Z))
